Enterobacterial common antigen biosynthesis in Salmonella paratyphi A (strain AKU_12601)

Class: Bacterial outer membrane biogenesis

Member: TDP-N-acetylfucosamine:lipid II N-acetylfucosaminyltransferase, gene wecF (SSPA3511), UniProt B5BIU1, EC 2.4.1.325
  beta-D-ManNAcA-(1->4)-alpha-D-GlcNAc-di-trans,octa-cis-undecaprenyl diphosphate + dTDP-4-acetamido-4,6-dideoxy-alpha-D-galactose = alpha-D-FucNAc4-(1->4)-beta-D-ManNAcA-(1->4)-D-GlcNAc-undecaprenyl diphosphate + dTDP + H(+) [RHEA:28759]
  Location: Cell inner membrane; Peripheral membrane protein
  Evidence for the pathway: by sequence model
Member: UDP-N-acetyl-D-mannosaminuronic acid transferase, gene wecG (SSPA3513), UniProt B5BIU3, EC 2.4.1.180
  UDP-N-acetyl-alpha-D-mannosaminouronate + N-acetyl-alpha-D-glucosaminyl-di-trans,octa-cis-undecaprenyl diphosphate = beta-D-ManNAcA-(1->4)-alpha-D-GlcNAc-di-trans,octa-cis-undecaprenyl diphosphate + UDP + H(+) [RHEA:28366]
  Evidence for the pathway: by sequence model
Member: Probable ECA polymerase, gene wzyE (SSPA3512), UniProt B5BIU2
  Location: Cell inner membrane; Multi-pass membrane protein
  Function: Probably involved in the polymerization of enterobacterial common antigen (ECA) trisaccharide repeat units.
  Evidence for the pathway: by sequence model
